Wnt signaling pathway and pluripotency
Organism: Canis familiaris. WikiPathways WP1129.
This pathway was inferred from Homo sapiens pathway WP399(r45007)] with a 86% conversion rate.
Classified as: pluripotent stem cell; Wnt signaling pathway

This pathway was adapted from several resources and is designed to provide a theoretical frame-work for examining Wnt signaling and interacting components in the context of embryonic stem-cell pluripotency and self-renewal. 
A central organizing theme of this pathway are known drug targets which promote self-renewal or pluripotency (BIO and IQ-1) 
and implicated upstream regulators of the core pluripotency transcriptional components (e.g. Nanog).  It should be noted 
that it is unclear whether all the depicted components participate in this pathway in human embryonic stem cells. 
Interactions and object/gene groups for the pathway exist for the majority of components.

Interactions (the order is not curated; it follows the arrows of the diagram):
1. (WNT3A, WNT10B, WNT2B, WNT16, WNT2, WNT9B, WNT5A, WNT1, WNT6, WNT11, WNT3, WNT7A, WNT4, WNT10A, WNT7B, WNT5B) -> (FZD8, FZD10, FZD2, FZD4, FZD9, FZD6, FZD7, FZD3, LOC100855544 (FZD5), FZD1)
2. (FZD8, FZD10, FZD2, FZD4, FZD9, FZD6, FZD7, FZD3, LOC100855544 (FZD5), FZD1) -> PRKCI:PRKCA:PRKCQ:PRKCB:PRKD1:PRKCZ:Prkcc:PRKCE:PRKCH:PRKCD complex (dashed line)
3. (FZD8, FZD10, FZD2, FZD4, FZD9, FZD6, FZD7, FZD3, LOC100855544 (FZD5), FZD1) -> (DVL2, LOC100855811 (DVL1), DVL3) (dashed line)
4. (DVL2, LOC100855811 (DVL1), DVL3) -> Cytoskeleton (dashed line)
5. (DVL2, LOC100855811 (DVL1), DVL3) -> RACGAP1:RHOA complex
6. (DVL2, LOC100855811 (DVL1), DVL3) -> (PPP2R5E, PPP2R5C) (dashed line)
7. (DVL2, LOC100855811 (DVL1), DVL3) -> FRAT1 (dashed line)
8. (DVL2, LOC100855811 (DVL1), DVL3) -| (AXIN2, AXIN1)
9. RACGAP1:RHOA complex -> (MAPK10, MAPK9)
10. (MAPK10, MAPK9) -> [Apoptosis]
11. (PPP2R5E, PPP2R5C) -| (AXIN2, AXIN1)
12. (AXIN2, AXIN1) <-> APC:GSK3B complex (inhibited by FRAT1)
13. (LRP6, LDLR, LRP5) -> (DVL2, LOC100855811 (DVL1), DVL3) (dashed line)
14. BIO -| APC:GSK3B complex
15. TR: Transcriptional Regulation -> Promotes Differentiation
16. CSNK1E -> (AXIN2, AXIN1) (dashed line)
17. MAP3K7 -> NLK
18. NLK -| Tcf/Lef-1
19. Stabilized beta-catenin -> Phosphorylated beta-catenin (with APC:GSK3B complex)
20. Phosphorylated beta-catenin -> Ubiquitin Tagged beta-catenin
21. Ubiquitin Tagged beta-catenin -> [26S Proteasome Degradation]
22. FBXW2:PAFAH1B1 complex -> Phosphorylated beta-catenin
23. CTNNB1 -> Tcf/Lef-1
24. (CTBP1, Groucho, CTBP2) -| Tcf/Lef-1
25. TP53 -| NANOG
26. TCF7:TCF7L2:LEF1:TCF7L1 complex -| NANOG (this step inhibits ESRRB)
27. FOXD3 -> NANOG
28. CTNND1 -| ZBTB33
29. ZBTB33 -| MMP7:JUN:PLAU:PPARD:MYC:CCND1:FOSL1:CCND3:CD44:CCND2 complex
30. ZBTB33 -> WNT11
31. MMP7:JUN:PLAU:PPARD:MYC:CCND1:FOSL1:CCND3:CD44:CCND2 complex -> Differentiation
32. ESRRB -> POU5F1 (LOC481709) (PMID 18957414)
33. CREBBP is linked to LEF1
34. CREBBP -> SOX2:POU5F1 (LOC481709) complex
35. SOX2:POU5F1 (LOC481709) complex is linked to NANOG
36. SOX2:POU5F1 (LOC481709) complex -> NANOG
37. SOX2:POU5F1 (LOC481709) complex -> Pluripotency
38. PP2A -> NKD1
39. PP2A -> EP300
40. EP300 is linked to TCF7L1 (also taking part, side not shown in the drawing: NFYA)
41. EP300 -> MMP7:JUN:PLAU:PPARD:MYC:CCND1:FOSL1:CCND3:CD44:CCND2 complex
42. IQ1 -| PPP2CA:PPP2CB:PPP2R1A:PPM1J:PPP2R2B:PPP2R3B:PPP2R1B:PPP2R2A:PPP2R2C:PPP2R3A:PPP2R4 (PTPA) complex

Genes and proteins (98): FZD8, APC, CTBP1, MMP7, DVL2, CTNNB1, WNT3A, JUN, FZD10, NFYA, PRKCI, ESRRB, WNT10B, PLAU, WNT2B, CREBBP, PPP2CA, PPP2CB, TCF7, TCF7L2, PRKCA, LEF1, SOX2, ZBTB33, RACGAP1, MAPK10, FZD2, WNT16, WNT2, WNT9B, WNT5A, PPP2R1A, TCF7L1, PPARD, EP300, PRKCQ, FBXW2, NLK, PPM1J, WNT1, PRKCB, PRKD1, FOXD3, MYC, WNT6, DVL1, PAFAH1B1, WNT11, TP53, CCND1, WNT3, PPP2R2B, MAPK9, PPP2R3B, LOC481709, WNT7A, CTBP2, PPP2R1B, PPP2R5E, PRKCZ, LRP6, FZD4, DVL3, FOSL1, AXIN2, FZD9, RHOA, FZD6, NKD1, FZD7, NKD2, FRAT1, AXIN1, NANOG, PPP2R5C, GSK3B, WNT4, PPP2R2A, CSNK1E, PPP2R2C, FZD3, CTNND1, WNT10A, LDLR, MAP3K7, PRKCE, FZD5, CCND3, PPP2R3A, PRKCH, CD44, WNT7B, WNT5B, FZD1, PRKCD, PTPA, LRP5, CCND2

Linked pathways: 26S Proteasome Degradation; Apoptosis
Diagram labels: Protein Kinase C; Frizzled Ligands; Recruitment to Unknown Ubiquitin Conjugating Enzyme; Nucleus
Notes on components:
- WNT11: Non-canonical Wnt signaling enhances differentiation of human circulating progenitor cells to cardiomyogenic cells. PMID: 15701629
References:
- Zhang X et al. (2008) Esrrb activates Oct4 transcription and sustains self-renewal and pluripotency in embryonic stem cells. J Biol Chem. PMID 18957414
- Sato N et al. (2006) Manipulation of self-renewal in human embryonic stem cells through a novel pharmacological GSK-3 inhibitor. Methods Mol Biol. PMID 16881513
- Kegg version of this pathway http://www.genome.jp/kegg/pathway/hsa/hsa04310.html.
- Pereira L et al. (2006) Repression of Nanog gene transcription by Tcf3 limits embryonic stem cell self-renewal. Mol Cell Biol. PMID 16894029
- Yi F et al. (2008) Tcf3 functions as a steady-state limiter of transcriptional programs of mouse embryonic stem cell self-renewal. Stem Cells. PMID 18483421
- Miyabayashi T et al. (2007) Wnt/beta-catenin/CBP signaling maintains long-term murine embryonic stem cell pluripotency. Proc Natl Acad Sci U S A. PMID 17372190